Possible mechanisms of co-occurring neuroinflammatory response and brain edema in patients with hepatic encephalopathy and potential therapeutic targets for hepatic encephalopathy
Connecting the Dots: The Cerebral Lymphatic System as a Bridge Between the Central Nervous System and Peripheral System in Health and Disease. Hongxiang Zhao, et al. Aging Dis. 2024 Feb 1;15(1). PMC10796102, F3

Possible mechanisms of co-occurring neuroinflammatory response and brain edema in patients with hepatic encephalopathy and potential therapeutic targets for hepatic encephalopathy. Decreased detoxification of the liver in patients with cirrhosis leads to the accumulation of NH3 and inflammatory factors (IL-1β, IL-6, TNF-α) in their bodies. These substances can accumulate in the brain tissue with blood circulation and subsequently induce hepatic encephalopathy. (A) On the one hand, excess NH3 in the brain is converted to Gln by GS, causing a hyperosmotic environment in astrocytes. On the other hand, it can increase the activity of iNOS by activating NF-kB pathway, which makes the level of NO elevated. This can lead to astrocyte swelling and eventually brain edema. Meanwhile, targeted regulation of AQP-4 expression levels has a dual role. Increased AQP-4 expression not only promotes the drainage of metabolic waste from glymphatic system, but also mediates the entry of water into the astrocytes thus causing brain edema. (B) Increased inflammatory factors can activate microglia and astrocytes. Activated microglia and astrocytes in turn further promote the release of inflammatory factors. Positive feedback is formed between the two. Exogenous injection of VEGF-C may inhibit the NF-kB signaling pathway by upregulating the expression of Sik-1, which in turn reduces the inflammatory response. At the same time, VEGF-C may also promote the clearance of metabolic wastes such as NH3 by inducing the proliferation of meningeal lymphatic vessels

Possible Homo sapiens genes, matched automatically to the figure's text: TNF, VEGFC, AQP4
